Automatic matches of the figure's words to Homo sapiens gene names (unchecked): GC, TNFRSF10A, TNF, FADD

Caption: Schematic of crosstalk between the TNF-related pathway and CS response. TNFRSF10A is involved in inducing apoptosis, but also in suppressing inflammation, reducing pro-inflammation cytokines. As a possible underlining mechanism, TNFRSF10A can reduce the apoptotic effect of CS, via IRES elements, maintaining the anti-inflammatory action and potentially conferring a better CS response to HR patients. CS, Corticosteroids; GR, Glucocorticoid Receptor; IRES, Internal Ribosome Entry Site; CYT, Cytokines; TNF, Tumor Necrosis Factor; HSP, Heat Shock Protein; FADD, FAS-associated Death Domain-containing protein (circuit used by CS).
Paper: Tumor Necrosis Factor Receptor SF10A (TNFRSF10A) SNPs Correlate With Corticosteroid Response in Duchenne Muscular Dystrophy. Chiara Passarelli, et al. Front Genet. 2020;11:605. PMC7350910, F4
Pathway figure: Crosstalk between the TNF-related pathway and CS response
